A drug

Properties
* Formula: C19H30NO2. CH3SO4
* Exact mass: 415.2029
* Mol weight: 415.55

Efficacy
* Muscarinic acetylcholine receptor antagonist

Pathways of the targets
* Neuroactive ligand-receptor interaction (hsa04080)
* Cholinergic synapse (hsa04725)

This drug is Pentapiperium methylsulfate (USAN).
KEGG drug D05418
Also called: Pentapiperium metilsulfate (INN)

Classification
* Target-based classification of drugs > G Protein-coupled receptors > Rhodopsin family > Acetylcholine (muscarinic) > CHRM

Cross-references
* CAS: 7681-80-3
* PubChem: 47207090
* LigandBox: D05418
* J-GLOBAL: J244.753C
